Nedd4l (neural precursor cell expressed, developmentally down-regulated gene 4-like)
Mus musculus, PhosphoSitePlus regulatory sites

Protein type: EC 6.3.2.-; EC 6.3.2.19; Ligase; UBIQUITIN LIGASE; Ubiquitin conjugating system; Ubiquitin ligase
UniProt: Q8CFI0

Modified sites with a known effect (3):
- S371 phosphorylation: SSRLRSCsVTDTVAE | function: protein stabilization; molecular association, regulation; intracellular localization | process: cell differentiation, induced; translation, induced | protein binding: 14-3-3 epsilon (induced) | PMID 21900244; 24705297; 33064840
- T396 phosphorylation: TRRARSStVTGGEEP | function: molecular association, regulation; intracellular localization | protein binding: 14-3-3 epsilon (induced) | PMID 21900244
- S477 phosphorylation: IRRPRSLsSPTVTLS | function: protein stabilization; molecular association, regulation; ubiquitination; intracellular localization | protein binding: 14-3-3 beta (induced); 14-3-3 epsilon (induced); CFTR (disrupted) | note: regulates intracellular localization, prevents ubiquitination and degradation of CFTR | PMID 16613846; 21900244; 25384981
